A compound

[Properties]
* Formula: C22H26O5
* Exact mass: 370.178
* Mol weight: 370.4388

Name of this compound: 3,17beta-Diacetoxyestra-1,3,5(10)-trien-6-one
KEGG compound C15313
Also called: 3,17beta-Dihydroxyestra-1,3,5(10)-trien-6-one diacetate; 6-Oxo-17beta-estradiol diacetate

[Cross-references]
* PubChem: 17396310
* ChEBI: 79815
* NIKKAJI: J131.325H
